A drug

## Properties
Formula: C17H23NO2. HCl
Exact mass: 309.1496
Mol weight: 309.83

## Efficacy
Antimigraine, Serotonin receptor antagonist

## Targets
HTR2
HTR3

## Pathways of the targets
Neuroactive ligand-receptor interaction (hsa04080)
Serotonergic synapse (hsa04726)

## Class
Gastrointestinal agent
DG01489  5-HT3-receptor antagonist

This drug is Tropanserin hydrochloride (USAN).
KEGG drug D06253

## Classification
Drug groups > Gastrointestinal agent > DG01489  5-HT3-receptor antagonist
Target-based classification of drugs > G Protein-coupled receptors > Rhodopsin family > Serotonin > HTR2
Target-based classification of drugs > Ion channels > Ligand-gated ion channels > Serotonin > HTR3

## Cross-references
CAS: 85181-38-0
PubChem: 47207911
LigandBox: D06253
